MNXR174382: endo-beta-mannanase

Reaction: a beta-(1,4)-mannan oligosaccharide (MNXM1102100) = Short-Mannan (MNXM1102101)
Mass and charge balanced.
Compounds:
- a beta-(1,4)-mannan oligosaccharide (MNXM1102100; metacycM:Short-Mannan), C24H40O21*2, charge 0, SMILES [*]O[C@@H]1O[C@H](CO)[C@@H](O[C@@H]2O[C@H](CO)[C@@H](O[C@@H]3O[C@H](CO)[C@@H](O[C@@H]4O[C@H](CO)[C@@H](O[*])[C@H](O)[C@@H]4O)[C@H](O)[C@@H]3O)[C@H](O)[C@@H]2O)[C@H](O)[C@@H]1O
- Short-Mannan (MNXM1102101; seedM:cpd28174), C24H40O21*2, charge 0, SMILES [*]O[C@@H]1O[C@H](CO)[C@@H](O[C@@H]2O[C@H](CO)[C@@H](O[C@@H]3O[C@H](CO)[C@@H](O[C@@H]4O[C@H](CO)[C@@H](O[*])[C@H](O)[C@@H]4O)[C@H](O)[C@@H]3O)[C@H](O)[C@@H]2O)[C@H](O)[C@@H]1O
EC numbers: 3.2.1.78 (mannan endo-1,4-beta-mannosidase)

The same reaction in each source database:
- ModelSEED rxn17993 (endo-beta-mannanase; 1,4-beta-D-mannan mannanohydrolase; 3.2.1.78-RXN.c; 4-beta-D-mannan mannanohydrolase; beta-1, 4-mannan 4-mannanohydrolase; beta-D-mannanase; beta-mannanase B; endo-1,4-beta-mannanase; endo-beta-1,4-mannase; mannan endo-1,4-beta-mannosidase): Mannan = Short-Mannan
